# HERV-K_6q14.1 provirus ancestral Gag-Pol polyprotein (gene ERVK-9, UniProt P63128, HMDBP11890); also called HERV-K(C6) Gag-Pol protein, HERV-K109 Gag-Pol protein

Organism: Homo sapiens
EC: 3.4.23.50, 2.7.7.49, 2.7.7.7, 3.1.26.4
Specific function: The products of the Gag polyproteins of infectious retroviruses perform highly complex orchestrated tasks during the assembly, budding, maturation, and infection stages of the viral replication cycle. During viral assembly, the proteins form membrane associations and self-associations that ultimately result in budding of an immature virion from the infected cell. Gag precursors also function during viral assembly to selectively bind and package two plus strands of genomic RNA. Endogenous Gag proteins may have kept, lost or modified their original function during evolution (By similarity). Early post-infection, the reverse transcriptase converts the viral RNA genome into double-stranded viral DNA. The RNase H domain of the reverse transcriptase performs two functions. It degrades the RNA template and specifically removes the RNA primer from the RNA/DNA hybrid. Following nuclear import, the integrase catalyzes the insertion of the linear, double-stranded viral DNA into the host cell chromosome. Endogenous Pol proteins may have kept, lost or modified their original function during evolution (By similarity).
Domains: Gag_p10 (PF02337), Gag_p24 (PF00607)

## Reactions
Deoxynucleoside triphosphate + DNA(n) = Pyrophosphate + DNA(n + 1) (experimental data)

## Associated metabolites
Pyrophosphate

## Gene Ontology
Biological process: RNA-dependent DNA replication; viral reproduction; proteolysis; dUTP metabolic process
Cellular component: plasma membrane; viral capsid
Molecular function: DNA-directed DNA polymerase activity; ribonuclease H activity; RNA-directed DNA polymerase activity; RNA binding; zinc ion binding; structural molecule activity; metal ion binding; aspartic-type endopeptidase activity